guanosine deoxyribonucleotides de novo biosynthesis I

Organism: Arabidopsis thaliana
Source: AraCyc PMN 17

Identifier: PWY-7226
Pathway class: Guanosine Deoxyribonucleotide De Novo Biosynthesis
Part of: superpathway of guanosine nucleotides de novo biosynthesis I; superpathway of purine nucleotides de novo biosynthesis I

Summary:
Supporting evidence for this pathway in Arabidopsis thaliana col: This pathway is on the list of Ubiquitous Plant Pathways (UPP) that was generated for the COMET project, which includes pathways that are thought to be present in all or most land plants. All UPP pathways are automatically imported into databases regardless of Pathologic predictions. Summary from MetaCyc: Once the ribonucleoside GDP is formed (see guanosine ribonucleotides de novo biosynthesis), it can be reduced to the deoxy form dGDP by the enzyme ribonucleoside diphosphate reductase. This enzyme can only accept ribonucleoside diphosphates, and are inacative with the mono- or triphosphate forms. dGDP is phosphorylated to the DNA precursor dGTP by the broad-substrate range nucleoside diphosphate kinase. This pathway is universal, and is found in archaea, bacteria, plants, fungi and animals.

Reactions in order:
1. GDP + a reduced thioredoxin => dGDP + an oxidized thioredoxin + H2O (EC 1.17.4.1; GDPREDUCT-RXN)
   enzyme: ribonucleoside-diphosphate reductase, encoded by AT5G40942.1
   enzyme: GDP reductase, encoded by AT3G23580.1
2. ATP + dGDP => ADP + dGTP (EC 2.7.4.6; DGDPKIN-RXN)
   enzyme: dGDP kinase, encoded by AT4G09320.1

Genes (10): RNR2B, RNR2A, NDPK1, RNR1, TSO2, AT4G23900, AT1G17410, AT4G23895, NDPK3, NDPK2
